Pathway: biotin biosynthesis
Organism: Synechococcus sp. (strain CC9902)

Class: Cofactor biosynthesis

Sub-pathway: biotin from 7,8-diaminononanoate
Step 2 of 2: Biotin synthase, gene bioB (Syncc9902_1394), UniProt Q3AX82, EC 2.8.1.6
  (4R,5S)-dethiobiotin + (sulfur carrier)-SH + 2 reduced [2Fe-2S]-[ferredoxin] + 2 S-adenosyl-L-methionine = (sulfur carrier)-H + biotin + 2 5'-deoxyadenosine + 2 L-methionine + 2 oxidized [2Fe-2S]-[ferredoxin] [RHEA:22060]
  Cofactors: [4Fe-4S] cluster, [2Fe-2S] cluster
  Function: Catalyzes the conversion of dethiobiotin (DTB) to biotin by the insertion of a sulfur atom into dethiobiotin via a radical-based mechanism.
  Evidence for the pathway: by sequence model
